A KEGG ortholog group

This ortholog is Marseillevirus putative D6/D11-like helicase.
KEGG ortholog K26897
